SAE1: pathway-derived functional interactions
Reactome functional interaction network. Organism: Homo sapiens.

- SAE1 acts on [catalysis, same complex, shared input] SUMO1, SUMO2, SUMO3.
- SAE1 acts on [catalysis, shared input] UBE2I.
- SAE1 acts on and is acted on by [catalysis, same complex, shared input] UBA2.
- SAE1 is acted on by [activation] RWDD3.
- SAE1 is functionally linked, without direction, to [same complex, shared input] UBE2D1.
- SAE1 is functionally linked, without direction, to [same complex] FBXO2, RBX1, SKP1.